Organism: Streptococcus suis 05ZYH33
Source: RegPrecise 3
Regulator type: RNA regulatory element
Size: 3 genes in 1 operons
Method: comparative genomics reconstruction; positions are relative to the first gene's start codon

Regulated operons:
Operon SSU05_0457-SP_0567-valS
  Element: ACAATAAAGCCATTC... at -222 (score 49.6)
  SSU05_0457: Lactoylglutathione lyase and related lyases
  SP_0567 (SSU05_0458): Shikimate kinase
  valS (SSU05_0459): Valyl-tRNA synthetase (EC 6.1.1.9)

Regulon: T-box(Val) regulon
Biological process: Amino acid metabolism
Effector: Val-tRNA
Regulator family: RF00230
Regulog: T-box(Val) - Streptococcaceae
